Common principles in feedback regulation to splicing
Auto-regulatory feedback by RNA-binding proteins. Michaela Müller-McNicoll, et al. J Mol Cell Biol. 2019 Oct;11(10):930-939. PMC6884704, F2

Common principles in feedback regulation to splicing. (A) Auto-regulation by unproductive AS creates a negative feedback loop. Auto-regulatory feedback is exerted by control of the inclusion of a PCE (highlighted in red) that contains a PTC. By default, splicing of the pre-mRNA (schematically depicted on the left) results in skipping of the PCE, generating an mRNA that encodes functional protein (depicted at the top). Once a critical concentration of the RBP is produced, it limits its own synthesis by promoting inclusion of the PCE during splicing (depicted below). This results in the generation of mRNAs with a shortened open reading frame that encodes a truncated and non-functional protein isoform. The presence of the PTC can furthermore trigger rapid mRNA destabilization and turnover via the NMD pathway. (B) Sxl auto-regulatory, positive feedback to AS generates a molecular switch that controls sexual development. Drosophila Sxl acts as a molecular switch that controls female development. Once produced, Sxl protein engages in an auto-regulatory positive feedback loop promoting skipping of a PCE in its own transcript (depicted at the top). This ensures lasting Sxl protein production and governs female development. Male development is characterized by the absence of functional Sxl protein and inclusion of the PCE during splicing. This generates mRNAs that encode a truncated and non-functional protein isoform and are likely degraded by the NMD pathway (depicted at the bottom). Exons are depicted as boxes, introns in the pre-mRNAs as lines. The AS patterns are indicated by dashed lines in the pre-mRNAs, open reading frames in the mature mRNAs (on the right of each panel) are shaded grey, and the PCEs are highlighted in red.

Candidate Drosophila melanogaster genes, from OCR of the figure and alias matching: Rbp, nmd, Decay, Sxl
